Curated chemical-gene interactions, Comparative Toxicogenomics Database
Organism: organism not stated

Interactions in context:
- the compound results in decreased activity of [ITGA5 protein binds to ITGB3 protein] (PMID 14561098)

Compound: 3-(6-methoxypyridin-3-yl)-3-(2-oxo-3-(3-(5,6,7,8-tetrahydro(1,8)naphthyridin-2-yl)propyl)imidazolidin-1-yl)propionic acid (MeSH C478626)
